MNXR186475: reaction in the MetaNetX namespace

Reaction: S-adenosyl-L-homocysteine + 5'-deoxyadenosine + Oxidized-ferredoxins + L-methionine + NifB-with-L-cluster + an unsulfurated [sulfur carrier] = 2 S-adenosyl-L-methionine + a sulfurated [sulfur carrier] + Reduced-ferredoxins + NifB-with-K-cluster
Not balanced or not checked.

The same reaction in each source database:
- ModelSEED rxn45743: 2 S-Adenosyl-L-methionine + Reduced-ferredoxins + Sulfurated-Sulfur-Acceptors + NifB-with-K-cluster = S-Adenosyl-homocysteine + L-Methionine + H+ + 5'-Deoxyadenosine + Oxidized-ferredoxins + Unsulfurated-Sulfur-Acceptors + NifB-with-L-cluster
